Pathway figure: An overview of mRNA vaccine immunogenicity
Paper: Personalized mRNA vaccines in glioblastoma therapy: from rational design to clinical trials. Iman Karimi-Sani, et al. J Nanobiotechnology. 2024;22(NA). PMC11453023, F3

Caption: An overview of mRNA vaccine immunogenicity. DCs, macrophages, and B cells present antigens to the immune system through mRNA vaccines. The tumor antigen is secreted out of the host cell or converted into smaller peptides by the proteasome after translation termination. An antigenic peptide is processed in the endoplasmic reticulum and the Golgi apparatus, and then loaded on MHC class I or class II. DCs uptake soluble tumor antigens and stimulate CD4+ and CD8+ T cells with antigen-specificity by using MHC-II and cross-presentation pathways. In addition to activating antigen-specific CD8+ T cells in DCs through the MHC-I pathway, endogenously expressed tumor antigens can also induce humoral and cell-mediated immune responses. This aggressive germinal center response follows mRNA vaccination, which leads to B-cells identifying tumor antigens and producing antibodies that can neutralize tumor cells. Created with BioRender.com
